Grm6 (MGI:MGI:1351343)
Organism: Mus musculus
Type: Gene Ontology causal activity model

Annotated activities:
- Grm6 has group III metabotropic glutamate receptor activity [PMID 9671475]
- Grm6 acts causally upstream of or within retina development in camera-type eye (results in development of retina) [PMID 21052544]
- Grm6 acts causally upstream of or within signal transduction [PMID 19966281]
Other statements:
- Grm6 (located in new growing cell tip) [PMID 19966281]